dolabradiene monooxygenase
EC 1.14.14.159
Class: Oxidoreductases > Acting on paired donors, with incorporation or reduction of molecular oxygen > With reduced flavin or flavoprotein as one donor, and incorporation of one atom of oxygen into the other donor
Systematic name: dolabradiene,[reduced NADPH---hemoprotein reductase]:oxygen oxidoreductase (3beta-hydroxy-15,16-epoxydolabrene-forming)
Also called: CYP71Z16 (gene name)

[Reaction]
* (1) dolabradiene + O2 + [reduced NADPH---hemoprotein reductase] = 15,16-epoxydolabrene + H2O + [oxidized NADPH---hemoprotein reductase]
* (2) 15,16-epoxydolabrene + O2 + [reduced NADPH---hemoprotein reductase] = 3beta-hydroxy-15,16-epoxydolabrene + H2O + [oxidized NADPH---hemoprotein reductase]

[Reactions in KEGG]
* Dolabradiene + Oxygen + [Reduced NADPH---hemoprotein reductase] <=> 15,16-Epoxydolabrene + H2O + [Oxidized NADPH---hemoprotein reductase] (R12224)
* 15,16-Epoxydolabrene + Oxygen + [Reduced NADPH---hemoprotein reductase] <=> 3beta-Hydroxy-15,16-epoxydolabrene + H2O + [Oxidized NADPH---hemoprotein reductase] (R12225)

[Substrates]
* dolabradiene; O2; [reduced NADPH---hemoprotein reductase]; 15,16-epoxydolabrene

[Products]
* 15,16-epoxydolabrene; H2O; [oxidized NADPH---hemoprotein reductase]; 3beta-hydroxy-15,16-epoxydolabrene

[Comment]
* A cytochrome P-450 (heme thiolate) enzyme characterized from maize. The enzyme catalyses the epoxidation of dolabradiene at C-16, followed by hydroxylation at C-3.

[Orthologs]
* dolabradiene monooxygenase / zealexin A1 synthase (CYP71Z16_18, K23134)

[History]
* EC 1.14.14.159 created 2018

[References]
* Mafu S et al. Discovery, Biosynthesis and Stress-Related Accumulation of Dolabradiene-Derived Defenses in Maize. Plant Physiol 176:2677-2690 (2018) PMID:29475898
